# Reed-Sternberg (HRS) cells
Organism: Homo sapiens
Source: UniProt tissue, tissue

Members (2):
1. CD302, LY75